PelD PelD (pelD, PA3061)

Organism: Pseudomonas aeruginosa PAO1
Location: Cytoplasmic Membrane
General function: single-species biofilm formation, extracellular polysaccharide biosynthetic process
Specific function: protein binding, cyclic-di-GMP binding, cyclic-di-GMP binding

Gene Ontology
Function: protein binding; cyclic-di-GMP binding; cyclic-di-GMP binding
Process: single-species biofilm formation; extracellular polysaccharide biosynthetic process